HDAC3 (histone deacetylase 3)
Homo sapiens, CollecTRI

Content: signed transcription factor to target gene interactions collected from curated and text-mined resources

Activated targets (1):
- ALOX5 (arachidonate 5-lipoxygenase): TRRUST; PMID 21883892

Repressed targets (12):
- ATP6V0E2 (ATPase H+ transporting V0 subunit e2): SIGNOR; PMID 30375985
- BGLAP (bone gamma-carboxyglutamate protein): NTNU curated; PMID 15292260, 18321663
- CDH1 (cadherin 1): TRRUST; PMID 20049841
- CDKN2A (cyclin dependent kinase inhibitor 2A): TRRUST; PMID 18558095
- CXCR4 (C-X-C motif chemokine receptor 4): TRRUST; PMID 20473547
- GAS2 (growth arrest specific 2): TRRUST; PMID 20679491
- GATA2 (GATA binding protein 2): TRRUST; PMID 11567998
- GRHL1 (grainyhead like transcription factor 1): TRRUST; PMID 24419085
- IFNA1 (interferon alpha 1): TRRUST; PMID 22685561
- JUN (Jun proto-oncogene, AP-1 transcription factor subunit): TRRUST; PMID 17244530
- MMP2 (matrix metallopeptidase 2): TRRUST; PMID 17079677
- MYC (MYC proto-oncogene, bHLH transcription factor): TRRUST; PMID 19279113, 23079660, 23714368

Targets with no sign in the literature, counted as activated by default (14):
- APOC3 (apolipoprotein C3): TRRUST; PMID 20516075
- PRAM1 (PML-RARA regulated adaptor molecule 1): TRRUST; PMID 16730330
- ULBP1 (UL16 binding protein 1): TRRUST; PMID 19430493
- GTF2I (general transcription factor IIi): TRRUST; PMID 21549311
- PCK2 (phosphoenolpyruvate carboxykinase 2, mitochondrial): TRRUST; PMID 17456789
- GCM1 (GCM transcription factor 1): TRRUST; PMID 16528103
- SMAD7 (SMAD family member 7): IntAct; PMID 19032343
- VEGFA (vascular endothelial growth factor A): TRRUST; PMID 23926105
- LSS (lanosterol synthase): TRRUST; PMID 17925399
- EGFR (epidermal growth factor receptor): TRRUST; PMID 21464950
- TLR9 (toll like receptor 9): TRRUST; PMID 25194054
- MBD1 (methyl-CpG binding domain protein 1): TRRUST; PMID 16432238
- TNF (tumor necrosis factor): TRRUST; PMID 15356147
- LGALS9 (galectin 9): TRRUST; PMID 22027828
